Biosynthesis of ribostamycin in Streptomyces ribosidificus

Organism: Streptomyces ribosidificus (NCBI taxon 80859)
Biosynthetic class: saccharide
Locus: AJ748131.1
Annotation: completeness unknown, quality questionable.

Compounds
- ribostamycin: C17H34N4O10, 454.2275 Da; SMILES C1[C@H]([C@@H]([C@H]([C@@H]([C@H]1N)O[C@@H]2[C@@H]([C@H]([C@@H]([C@H](O2)CN)O)O)N)O[C@H]3[C@@H]([C@@H]([C@H](O3)CO)O)O)O)N; bioactivity: antibacterial; database ids pubchem:33042

Genes, in cluster order
- racP (CAG34703.1): RacP protein
- racO (CAG34704.1): RacO protein
- racN (CAG34705.1): RacN protein
- rbmI (CAG34706.1): aminoglycoside 3-N-acetyltransferase. predicted role: resistance
- racM (CAG34707.1): RacM protein
- racL (CAG34708.1): RacL protein
- rbmH (CAG34709.1): putative glutamate-1-semialdehyde aminotransferase. predicted role: biosynthetic, additional; domain order Aminotran_3
- racK (CAG34710.1): RacK protein. predicted role: biosynthetic, additional; domains NeoL
- racJ (CAG34711.1): RacJ protein. predicted role: biosynthetic, additional; domains PIG-L
- racI (CAG34712.1): RacI protein
- racH (CAG34713.1): RacH protein. predicted role: biosynthetic, additional
- rbmG (CAG34714.1): putative sugar-alcohol dehydrogenase
- rbmF (CAG34715.1): putative ABC transporter. predicted role: transport
- rbmE (CAG34716.1): putative ABC transporter. predicted role: transport
- rbmD (CAG34717.1): putative glycosyltransferase protein. predicted role: biosynthetic, additional; domains Glycos_transf_1
- rbmA (CAG34718.1): 2-deoxy-scyllo-inosose synthase. predicted role: biosynthetic; domains DOIS, DHQ_synthase
- rbmB (CAG34719.1): putative 2-deoxy-scyllo-inosose aminotransferase. predicted role: biosynthetic; domains DegT_DnrJ_EryC1
- rbmC (CAG34720.1): putative dehydrogenase. predicted role: biosynthetic; domains ADSI-DH, ADH_N, ADH_zinc_N
- racA (CAG34721.1): RacA protein
- racB (CAG34722.1): RacB protein
- racC (CAG34723.1): RacC protein
- rph (CAG34724.1): aminoglycoside phosphotransferase. predicted role: other; domains APH
- racD (CAG34725.1): RacD protein
- racE (CAG34726.1): RacE protein
- racF (CAG34727.1): RacF protein
- racG (CAG34728.1): VioH-like protein. predicted role: biosynthetic, additional; domain order Thioesterase

References: PMID 16258246